A KEGG ortholog group

The ortholog described above: small regulatory RNA CyaR
KEGG ortholog K18520
Symbol: cyaR, ryeE

[Genes in model organisms]
Escherichia coli K-12 MG1655: cyaR
